Curated chemical-gene interactions, Comparative Toxicogenomics Database
Organism: Mytilus galloprovincialis

Interactions in context:
- the compound inhibits the reaction [Cadmium results in increased activity of PKM protein] (PMID 15073199)

Compound: calphostin C (MeSH C058819)
